Source: MetaCyc pathway diagram

Processes:
1. NADPH + H+ + isoliquiritigenin + O2 => H2O + NADP+ + butein
   catalysed by: chalcone 3-hydroxylase (inhibited by tetcyclacis, ketoconazole, p-hydroxymercuribenzoate, NADP+)
2. UDP-α-D-glucose + butein => butein 4'-β-D-glucoside + H+ + UDP
   catalysed by: 6'-deoxychalcone 4'-glucosyltransferase (inhibited by Cu2+, p-hydroxymercuribenzoate, Zn2+, N-ethylmaleimide); 6'-deoxychalcone 4'-glucosyltransferase (inhibited by N-ethylmaleimide, Zn2+, p-hydroxymercuribenzoate, Cu2+)
3. UDP-α-D-glucose + isoliquiritigenin => H+ + UDP + isoliquiritigenin 4'-glucoside
   catalysed by: 6'-deoxychalcone 4'-glucosyltransferase (inhibited by N-ethylmaleimide, Zn2+, p-hydroxymercuribenzoate, Cu2+)

This is the pathway 6'-deoxychalcone metabolism

Identifier: PWY-5161
